Relations of Homo sapiens KRTAP3-2 in Comparative Toxicogenomics Database, through Pathway Commons
Pathway Commons computed the links between genes from records about chemicals. Many just mean that two genes share a chemical or a treatment in the cited papers.

KRTAP3-2 is affected by CGP 52608 [PMID 28238834]; benzo[a]pyrene [PMID 27901495]; methylisothiazolinone [PMID 31629900]; testosterone [PMID 33359661].
KRTAP3-2 is in a complex with RORA.